Organism: Haemophilus ducreyi (strain 35000HP / ATCC 700724)

Member: Bifunctional protein GlmU, gene glmU (HD_1511), UniProt Q7VLE6, EC 2.7.7.23, 2.3.1.157
  alpha-D-glucosamine 1-phosphate + acetyl-CoA = N-acetyl-alpha-D-glucosamine 1-phosphate + CoA + H(+) [RHEA:13725]
  N-acetyl-alpha-D-glucosamine 1-phosphate + UTP + H(+) = UDP-N-acetyl-alpha-D-glucosamine + diphosphate [RHEA:13509]
  Cofactors: Mg(2+)
  Location: Cytoplasm
  Evidence for the pathway: by sequence model
Member: Lipid-A-disaccharide synthase, gene lpxB (HD_0846), UniProt Q7VMW5, EC 2.4.1.182
  a lipid X + a UDP-2-N,3-O-bis[(3R)-3-hydroxyacyl]-alpha-D-glucosamine = a lipid A disaccharide + UDP + H(+) [RHEA:67828]
  Function: Condensation of UDP-2,3-diacylglucosamine and 2,3-diacylglucosamine-1-phosphate to form lipid A disaccharide, a precursor of lipid A, a phosphorylated glycolipid that anchors the lipopolysaccharide to the outer membrane of the cell.
  Evidence for the pathway: by sequence model
Member: UDP-3-O-acylglucosamine N-acyltransferase, gene lpxD (HD_1189), UniProt Q7VM24, EC 2.3.1.191
  a UDP-3-O-[(3R)-3-hydroxyacyl]-alpha-D-glucosamine + a (3R)-hydroxyacyl-[ACP] = a UDP-2-N,3-O-bis[(3R)-3-hydroxyacyl]-alpha-D-glucosamine + holo-[ACP] + H(+) [RHEA:53836]
  Evidence for the pathway: by sequence model

Pathway: LPS lipid A biosynthesis (bacterial outer membrane biogenesis) in Haemophilus ducreyi (strain 35000HP / ATCC 700724).
